Text mining of the figure suggests these Homo sapiens genes: STS

Caption: Schematic overview of flavonoid pathway engineering in tomato. Solid black arrows represent the active pathway in tomato fruit peel. Anthocyanin production is occasionally found in vegetative tissues (dotted arrow). Increased flavonol biosynthesis was obtained by upregulating the pathway in fruit flesh using the transcription factor genes Lc and C1, or by relieving the block in the pathway in fruit peel using the petunia CHI gene (blue arrows). An RNAi approach was used to block specific steps in the pathway (red crosses). Newly introduced flavonoid branches are depicted in green
Paper: Metabolic engineering of flavonoids in tomato (Solanum lycopersicum): the potential for metabolomics. Arnaud Bovy, et al. Metabolomics. 2007;3:399-412. PMC4309898, F1
Pathway figure: Schematic overview of flavonoid pathway engineering in tomato
